diflorasone
Mus musculus, Comparative Toxicogenomics Database, MeSH C014477

Interactions in context:
- diflorasone inhibits the reaction [Dinitrochlorobenzene results in increased expression of CCL17 protein] (PMID 15491423)
- diflorasone promotes the reaction [Toluene 2,4-Diisocyanate results in increased expression of CCL17 protein] (PMID 15491423)
- diflorasone inhibits the reaction [Dinitrochlorobenzene results in increased expression of CCL5 protein] (PMID 15491423)
- diflorasone inhibits the reaction [Toluene 2,4-Diisocyanate results in increased expression of CCL5 protein] (PMID 15491423)
- diflorasone inhibits the reaction [Toluene 2,4-Diisocyanate results in increased expression of CXCL2 protein] (PMID 12956900)
- diflorasone inhibits the reaction [Toluene 2,4-Diisocyanate results in increased expression of IL4 protein] (PMID 12956900)
- diflorasone inhibits the reaction [Toluene 2,4-Diisocyanate results in increased expression of IL6 protein] (PMID 12956900)
